Curated chemical-gene interactions, Comparative Toxicogenomics Database
Organism: Rattus norvegicus

Interactions in context:
- the compound promotes the reaction [gamma-Aminobutyric Acid results in increased activity of [GABRA1 protein binds to GABRB1 protein]] (PMID 1977069)
- GABRE protein results in decreased susceptibility to the compound (PMID 11691872)

Effects on cell and tissue processes:
- [cannabidivarin results in increased negative regulation of response to drug] which results in decreased susceptibility to the compound, in Body Regions (PMID 30633929)

Compound: methyl 6,7-dimethoxy-4-ethyl-beta-carboline-3-carboxylate (MeSH C034818)
